2-Oxoaldehyde (cpd11693) in ModelSEED biochemistry

formula C2HO2R, charge 0, mass 58.0; SMILES *C(=O)C=O

KEGG C00538; MetaCyc 2-OXOALDEHYDE

Consumed in:
- H2O + NAD + 2-Oxoaldehyde <=> NADH + 2 H+ + 2-Oxo acid (rxn05975, EC 1.2.1.23)
- H2O + NADP + 2-Oxoaldehyde <=> NADPH + 2 H+ + 2-Oxo acid (rxn05976, EC 1.2.1.49)
- H2O + NAD + 2-Oxoaldehyde <=> NADH + 2 H+ + 2-Oxo-carboxylates (rxn17396, EC 1.2.1.23)
- H2O + NADP + 2-Oxoaldehyde <=> NADPH + 2 H+ + 2-Oxo-carboxylates (rxn17397, EC 1.2.1.49)